Isosorbide Dinitrate
Homo sapiens, Comparative Toxicogenomics Database, MeSH D007548

Isosorbide Dinitrate results in decreased activity of protein:
- CYP1A1 (PMID 33814510)

Interactions in context:
- [Isosorbide Dinitrate co-treated with Plant Preparations] results in decreased expression of EDN1 mRNA (PMID 15719745)
- G6PD protein results in decreased susceptibility to Isosorbide Dinitrate (PMID 6401899)
- [Isosorbide Dinitrate co-treated with Ascorbic Acid] affects the expression of NOS3 mRNA (PMID 15719745)
- [Isosorbide Dinitrate co-treated with Plant Preparations] results in increased expression of NOS3 mRNA (PMID 15719745)

Effects on cell and tissue processes:
- Isosorbide Dinitrate inhibits the reaction [FAS protein affects apoptotic process], in T-Lymphocyte Subsets, Cells, Cultured (PMID 9287328)
- Isosorbide Dinitrate results in decreased apoptotic process, in T-Lymphocyte Subsets, Cells, Cultured (PMID 9287328)
- Isosorbide Dinitrate affects regulation of blood circulation, in Heart (PMID 7282752)
- [Hydralazine co-treated with Isosorbide Dinitrate] results in decreased regulation of blood pressure, in Cardiovascular System (PMID 6200724, 7225252)
- Isosorbide Dinitrate inhibits the reaction [Dobutamine results in increased regulation of blood pressure], in Cardiovascular System (PMID 2413305)
- Isosorbide Dinitrate results in decreased regulation of blood pressure, in Cardiovascular System (PMID 12164565, 6200724, 7225252)
- Isosorbide Dinitrate results in decreased regulation of blood pressure, in Pulmonary Artery (PMID 2292252)
- [Nifedipine co-treated with Isosorbide Dinitrate] results in decreased regulation of blood pressure, in Pulmonary Artery (PMID 2292252)
- [Pindolol co-treated with Isosorbide Dinitrate] results in decreased regulation of blood pressure, in Blood Vessels (PMID 6386704)
- [Hydralazine co-treated with Isosorbide Dinitrate] results in increased regulation of heart rate, in Heart (PMID 6200724)
- Isosorbide Dinitrate results in increased regulation of heart rate, in Heart (PMID 9183586)
- [Pindolol co-treated with Isosorbide Dinitrate] results in decreased regulation of heart rate, in Heart (PMID 6386704)
- [Hydralazine co-treated with Isosorbide Dinitrate] results in increased vasodilation, in Heart (PMID 6200724)
- Isosorbide Dinitrate results in increased vasodilation, in Blood Vessels (PMID 6200724)
- Isosorbide Dinitrate results in increased vasodilation, in Brachial Artery (PMID 11557915)
- Isosorbide Dinitrate results in increased vasodilation, in Coronary Vessels (PMID 9183586)
- Isosorbide Dinitrate results in increased vasodilation, in Radial Artery (PMID 10700052)
